N'-Nitrosonornicotine (Homo sapiens): relations recorded in Comparative Toxicogenomics Database

N'-Nitrosonornicotine is used to produce 4-Hydroxy-1-(3-pyridinyl)-1-butanone; 4-oxo-4-(pyridin-3-yl)butanal.
N'-Nitrosonornicotine reacts with 4-(N-nitrosomethylamino)-1-(3-pyridyl)butan-1-one.